Caption: Synthetic pathway for multisubstituted 1-alkoxyindoles 1.
Paper: One-Pot Synthesis of Novel Multisubstituted 1-Alkoxyindoles. Ye Eun Kim, et al. Molecules. 2021 Mar;26(5):1466. PMC7962848, S2
Pathway figure: Synthetic pathway for multisubstituted 1-alkoxyindoles 1
